Relations of Homo sapiens CGAS in PhosphoSitePlus, through Pathway Commons

CGAS has its phosphorylation controlled by BLK [PMID 30356214, 31544964]; CDK1 [PMID 25159151, 26440888, 32345711, 32351706].